# CD8A
Type: protein
Organism: Homo sapiens
Identifier: P01732
Protein name: T-cell surface glycoprotein CD8 alpha chain

Curated causal relations that act on it:
- Class I MHC:Antigen (complex: peptide antigen, Class I MHC) up-regulates the activity of CD8A by binding.
  Evidence (PMID 21954283; Homo sapiens): Molecular recognition of pMHCI complexes is mediated primarily by clonally distributed TCRs expressed on the surface of CTLs. The coreceptor CD8 contributes to this antigen-recognition process by binding to a largely invariant region of the MHCI molecule and by promoting intracellular signaling, the effects of which serve to enhance TCR stimuli triggered by cognate ligands.
- ETS1 (Protein C-ets-1) increases the expression of CD8A by transcriptional regulation (indirect).
  Evidence (PMID 8413295; Homo sapiens): Taken together, these results suggest that the human CD8 alpha gene is regulated by the interaction of multiple T-cell nuclear proteins with a transcriptional enhancer located in the last intron of the gene. Site-directed mutation of the Ets-1 and GATA-3 sites dramatically reduced enhancer activity.
- GATA3 (Trans-acting T-cell-specific transcription factor GATA-3) increases the expression of CD8A by transcriptional regulation (indirect).
  Evidence (PMID 8413295; Homo sapiens): Taken together, these results suggest that the human CD8 alpha gene is regulated by the interaction of multiple T-cell nuclear proteins with a transcriptional enhancer located in the last intron of the gene. Site-directed mutation of the Ets-1 and GATA-3 sites dramatically reduced enhancer activity.